# proteasome 20S subunit beta 2
Class: enzyme
Family: T1: Proteasome
Genes: human PSMB2; mouse Psmb2; rat Psmb2

Ligands:
1. MG-132 (inhibitor, inhibition; pKi 6.5; PMID 16686537)
2. zetomipzomib (inhibitor, inhibition; pIC50 6.2; human; PMID 30380863)